Organism: Homo sapiens
Type: enzyme
EC: 2.5.1.18
Location: Cytoplasm
General function: Posttranslational modification, protein turnover, chaperones
Specific function: Conjugation of reduced glutathione to a wide number of exogenous and endogenous hydrophobic electrophiles. Has a sulfatase activity.
Domains: GST_C (PF00043), GST_N (PF02798)

Reactions
RX+Glutathione = HX+R-S-glutathione (experimental data)

Associated metabolites
Glutathione; Sulfate; Water; Hydrochloric acid; Noradrenochrome; 4-Hydroxyestrone-2-S-glutathione; Estrone-3,4-quinone; 2-Hydroxyestrone-1-S-glutathione; Adrenochrome; S-(PGJ2)-glutathione; 2-Hydroxyestrone-4-S-glutathione; Estrone-2,3-quinone

Gene Ontology
Cellular component: cytoplasm; nucleus
Molecular function: glutathione transferase activity

References
PMID 10591208, PMID 10975610, PMID 8761485, PMID 1417752

Protein: Glutathione S-transferase theta-2 (gene GSTT2, UniProt P0CG29, HMDBP11585); also called GST class-theta-2